STIM2 (stromal interaction molecule 2)
Signalling relations curated in SPIKE. Organism: Homo sapiens.

Interacts with: STIM1 (Y2H) [PMID 11463338, 17145710]; PRPF40A (IP) [PMID 15231748, 16713569]; KRIT1 [PMID 18484746]